MNXR135477: glucuronosyl-disulfoglucosamine glucuronidase

Reaction: D-glucuronate (MNXM1105765) + N,6-O-Disulfo-D-glucosamine (MNXM162690) = H2O (WATER)
Not balanced or not checked.
Compounds:
- D-glucuronate (MNXM1105765; chebi:58720), C6H9O7, charge -1, SMILES O=C([O-])[C@H]1OC(O)[C@H](O)[C@@H](O)[C@@H]1O
- N,6-O-Disulfo-D-glucosamine (MNXM162690; keggC:C03789), C6H13NO11S2, charge 0, SMILES O=S(=O)(O)N[C@H]1C(O)O[C@H](COS(=O)(=O)O)[C@@H](O)[C@@H]1O
- H2O (WATER; mnx:WATER), H2O, charge 0, SMILES [H]O[H]
EC numbers: 3.2.1.56 (glucuronosyl-disulfoglucosamine glucuronidase)

The same reaction in each source database:
- ModelSEED rxn07063: H2O = Glucuronate + N2,6-Disulfo-D-glucosamine
